N-terminal L-glutamyl-[protein] (cpd42308) in ModelSEED biochemistry

Formed in:
- H2O + N-terminal L-glutaminyl-[protein] <=> NH3 + N-terminal L-glutamyl-[protein] (rxn53003)
Consumed in:
- L-Leucyl-tRNA + N-terminal L-glutamyl-[protein] <=> H+ + tRNA(Leu) + N-terminal-L-leucyl-L-glutamyl-Protein (rxn52952)